# 6-Hydroxyferuloyl-CoA
KEGG compound C21459

Properties
- Formula: C31H44N7O20P3S
- Exact mass: 959.1575
- Mol weight: 959.70

Reactions
- Feruloyl-CoA + 2-Oxoglutarate + Oxygen <=> 6-Hydroxyferuloyl-CoA + Succinate + CO2 (R11549, EC 1.14.11.61)
- 6-Hydroxyferuloyl-CoA <=> Scopoletin + CoA (R11550)

Pathways
- Biosynthesis of various plant secondary metabolites (map00999)
- Biosynthesis of secondary metabolites (map01110)

Cross-references
- PubChem: 329728082
